Category: Hepatic Coma
Organism: Homo sapiens
Source: DisGeNet, disease

Members (13):
1. GABRA1, GABRB1, GABRG2, GC, GLUL, LTA, MAOA, MAOB, NOS1, OPRM1, PRKDC, TNF, TSPO